# ZHANG_FLOWER/FLORAL_DIFF

Organism: Arabidopsis thaliana
Source: PlantGSEA

Preferentially expressed in flowers/floral organs (Table S 7 PubmedID:18539592)

Genes (355):
A7, AAE11, ABCG1, ABCG26, ABCG40, ACA3, ACA5, ACOS5, ADF9, AGO9, ALD1, ALMT6, AMS, AOX1D, AT1G02070, AT1G02470, AT1G02813, AT1G03390, AT1G04670, AT1G06170, AT1G06260, AT1G06990, AT1G09500, AT1G10770, AT1G12180,
AT1G18280, AT1G20120, AT1G20150, AT1G20180, AT1G23240, AT1G23570, AT1G23670, AT1G26710, AT1G28375, AT1G30020, AT1G30350, AT1G30795, AT1G32780, AT1G33430, AT1G35290, AT1G44970, AT1G51440, AT1G52680, AT1G53540, AT1G54020, AT1G54790, AT1G59860, AT1G66540, AT1G66850, AT1G68620,
AT1G68875, AT1G70720, AT1G71000, AT1G71140, AT1G71680, AT1G72110, AT1G72290, AT1G75050, AT1G75300, AT1G75880, AT1G75920, AT1G76240, AT1G76470, AT2G03740, AT2G03850, AT2G04570, AT2G06090, AT2G16210, AT2G16760, AT2G17845, AT2G17880, AT2G18420, AT2G20870, AT2G21220, AT2G21655,
AT2G28085, AT2G28680, AT2G29500, AT2G29790, AT2G33690, AT2G41380, AT2G41800, AT2G42940, AT2G42990, AT2G43610, AT2G44240, AT3G01250, AT3G01980, AT3G03670, AT3G04540, AT3G07450, AT3G07850, AT3G12000, AT3G13950, AT3G14380, AT3G18250, AT3G18360, AT3G19390, AT3G21930, AT3G21970,
AT3G22000, AT3G23770, AT3G24510, AT3G25810, AT3G26140, AT3G28780, AT3G28790, AT3G28830, AT3G28840, AT3G28980, AT3G46770, AT3G48970, AT3G52130, AT3G55310, AT3G55870, AT3G56610, AT3G57620, AT3G63380, AT4G00700, AT4G02140, AT4G08670, AT4G11290, AT4G12530, AT4G12890, AT4G13210,
AT4G13230, AT4G13790, AT4G14815, AT4G15620, AT4G16270, AT4G19430, AT4G20420, AT4G21630, AT4G24140, AT4G25040, AT4G29250, AT4G29980, AT4G34400, AT4G37900, AT5G01740, AT5G05280, AT5G07230, AT5G07410, AT5G10770, AT5G13380, AT5G16920, AT5G16960, AT5G17340, AT5G19880, AT5G22430,
AT5G22860, AT5G23970, AT5G24820, AT5G28470, AT5G33370, AT5G34885, AT5G37170, AT5G38760, AT5G39520, AT5G40690, AT5G41890, AT5G42170, AT5G44300, AT5G44630, AT5G45960, AT5G46940, AT5G47600, AT5G48210, AT5G50030, AT5G50710, AT5G52160, AT5G52390, AT5G53810, AT5G53820, AT5G55720,
AT5G58400, AT5G61605, AT5G62080, AT5G62730, ATA1, ATA20, ATA27, ATGLR1.2, ATHSP22.0, AtS40-3, BAG6, BAS, BETAG4, BGAL7, BPEp, BSMT1, BXL3, CAL, CES, CHAT, CHI, ChlAKR, CHX17, CIPK18, CIPK25,
CML41, cPT6, cPT8, CRC, CRK37, CSLA01, CSLG2, cwINV4, CXE17, CYP703A2, CYP704B1, CYP705A24, CYP706A3, CYP710A1, CYP71B31, CYP71B38, CYP76C1, CYP76C3, CYP77A6, CYP81D11, CYP86A4, CYP86A7, CYP86C3, CYP86C4, CYP94B1,
CYP96A15, CYP96A9, CYP98A8, CYP98A9, DAF1, DD18, DD46, DRL1, DSEL, DXPS1, ELI3-2, ELIP2, ENODL6, EXL4, EXL6, FPF1, GDI, GGPS2, GILT, GLIP7, GLR1.3, GPAT6, GRP14, GRP16, GRP17,
GRP18, GRP19, GRP20, GSTU10, GSTU11, GSTU3, HA6, HA9, HB-7, HIPP25, HKT1, HSFA2, HSP101, KCS15, KCS21, KCS7, KTI1, LAP3, LAP5, LAP6, LCR17, LCR5, LCR66, LPR1, LTP12,
LUP2, MC9, MDP40, MEE47, MEE48, MES1, MES9, MLP168, MS2, MYB2, MYB21, MYB24, MYB57, MYB90, MYB99, NAC025, NAC047, NAC074, NAP, NAS3, NIP7;1, NIT4, OSM34, PAB3, PAP21,
PAP6, PC1, PES1, PHT1;6, PI, PME2, PNP-A, PP2-B15, PRF4, PRF5, PRX52, RHS14, RXF26, SAG12, SAG13, SAP10, SBT4.13, SBT5.4, SCPL43, scpl47, SHN1, SHT, sks18, SRG1, STP11,
STP2, STP6, STP9, SVL3, SWEET3, SWEET8, SWEET9, THI2.1, TI1, TLP-3, TPS03, TPS10, TPS14, TPS21, TSM1, UGT74E2, UGT76B1, UGT76E12, UGT85A3, UND, UNE15, UPB1, VATG3, VHA-E2, WRKY45,
WRKY75, WUS, XTH29, XTH3, ZF14

Collection: Literature
